2,4,6-tribromophenol
Rattus norvegicus, Comparative Toxicogenomics Database, MeSH C004554

2,4,6-tribromophenol results in decreased activity of protein:
- Abcb1a (PMID 31368499)

2,4,6-tribromophenol results in decreased expression of protein:
- Abcb1a (PMID 31368499)

Interactions in context:
- Go 6976 inhibits the reaction [2,4,6-tribromophenol results in decreased activity of ABCB1A protein] (PMID 31368499)
- ruboxistaurin inhibits the reaction [2,4,6-tribromophenol results in decreased activity of ABCB1A protein] (PMID 31368499)
